Kinetic measurements of one enzymatic reaction
Rhizobium sp. (Cicer): carnitine 3-dehydrogenase (EC 1.1.1.108), Rs-cdh (D7UNT2). Source: Biochemical characterization of L-carnitine dehydrogenases from Rhizobium sp. and Xanthomonas translucens (PMID 20530902).
  forward direction; recombinant; pH 8.5, 30 °C; specific enz. activity 0.00029 mol s^-1 g^-1, concentration(NAD+) 1e-05 to 0.0004 M, Vmax 0.000315 ± 5e-06 mol s^-1 g^-1, Km(L-Carnitine) 0.0011 ± 0.0001 M, Km(NAD+) 8.7e-05 ± 8e-06 M, concentration(L-Carnitine) 0.0002 to 0.008 M
  reverse direction; recombinant; pH 6.5, 30 °C; concentration(3-Dehydrocarnitine) 0.0003 to 0.01 M, Km(3-Dehydrocarnitine) 0.0012 ± 0.0001 M, concentration(NADH) 0.0003 M
  reverse direction
  forward direction
Xanthomonas translucens: carnitine 3-dehydrogenase (EC 1.1.1.108), Xt-cdh (D7URM0). Source: Biochemical characterization of L-carnitine dehydrogenases from Rhizobium sp. and Xanthomonas translucens (PMID 20530902).
  forward direction; recombinant; pH 8.5, 30 °C; specific enz. activity 0.0001517 mol s^-1 g^-1, Vmax 0.000365 ± 6.667e-05 mol s^-1 g^-1, Km(L-Carnitine) 0.0085 ± 0.0019 M, Km(NAD+) 0.00024 ± 1e-05 M, concentration(L-Carnitine) 0.0002 to 0.008 M, concentration(NAD+) 1e-05 to 0.0004 M
  reverse direction; recombinant; pH 6.5, 30 °C; Km(3-Dehydrocarnitine) 0.0045 ± 0.0007 M, concentration(NADH) 0.0003 M, concentration(3-Dehydrocarnitine) 0.0003 to 0.01 M
  forward direction

Reaction: NAD+ + L-Carnitine <-> NADH + H+ + 3-Dehydrocarnitine (SABIO-RK)
MetaNetX Reaction: MNXR147647
Rhea Reaction: 25330 25332 25331 25333
MetaCyc Reaction: CARNITINE-3-DEHYDROGENASE-RXN